MNXR99478: Formate dehydrogenase (quinone-8) (periplasm)

Reaction: PMF (MNXM01) [side 1] + ubiquinone-8 (MNXM1368798) [side 1] + H(+) (MNXM1) [side 2] + formate (MNXM39) [side 2] = PMF (MNXM01) [side 2] + CO2 (MNXM13) [side 2] + ubiquinol-8 (MNXM191) [side 1]
Mass and charge balanced. Transport between compartments.
Compounds:
- PMF (MNXM01; mnx:PMF), H, charge 1, SMILES [H+]
- ubiquinone-8 (MNXM1368798; chebi:61683), C49H74O4, charge 0, SMILES COC1=C(OC)C(=O)C(C/C=C(\C)CC/C=C(\C)CC/C=C(\C)CC/C=C(\C)CC/C=C(\C)CC/C=C(\C)CC/C=C(\C)CCC=C(C)C)=C(C)C1=O
- H(+) (MNXM1; mnx:PROTON), H, charge 1, SMILES [H+]
- formate (MNXM39; chebi:15740), CHO2, charge -1, SMILES [H]C(=O)[O-]
- CO2 (MNXM13; chebi:16526), CO2, charge 0, SMILES O=C=O
- ubiquinol-8 (MNXM191; chebi:61682), C49H76O4, charge 0, SMILES COC1=C(O)C(C)=C(C/C=C(\C)CC/C=C(\C)CC/C=C(\C)CC/C=C(\C)CC/C=C(\C)CC/C=C(\C)CC/C=C(\C)CCC=C(C)C)C(O)=C1OC

The same reaction in each source database:
- BiGG FDH4pp (Formate dehydrogenase (quinone-8) (periplasm)): Ubiquinol-8 [cytosol] + CO2 CO2 [periplasm] + H+ [periplasm] = 2 H+ [cytosol] + Ubiquinone-8 [cytosol] + Formate [periplasm]
- ModelSEED rxn30480 (formate dehydrogenase (quinone-8: 2 protons); FDH2e): Formate [inside] + 2 H+ [outside] + Ubiquinone-8 [outside] = CO2 [inside] + H+ [inside] + Ubiquinol-8 [outside]
